MNXR159125: Lecithin-Cholesterol Acyltransferase, Formation of 1-Docosapentenoylglycerophosphocholine (Delta 7, 10, 13, 16, 19)

Reaction: Cholesterol ester (from FULLR2) (MNXM10930) + 1-Docosapentenoylglycerophosphocholine (Delta 7, 10, 13, 16, 19), Sn1-Lpc (22:5)-W3 (MNXM744817) = cholesterol (MNXM726122) + phosphatidylcholine(1+) (MNXM726687)
Not balanced or not checked.
Compounds:
- Cholesterol ester (from FULLR2) (MNXM10930; biggM:xolest2_hs), C28H45O2*, charge 0, SMILES [*]C(=O)O[C@H]1CC[C@@]2(C)C(=CC[C@H]3[C@@H]4CC[C@H]([C@H](C)CCCC(C)C)[C@@]4(C)CC[C@@H]32)C1
- 1-Docosapentenoylglycerophosphocholine (Delta 7, 10, 13, 16, 19), Sn1-Lpc (22:5)-W3 (MNXM744817; biggM:pcholn225_hs), C30H53NO7P, charge 1, SMILES CC/C=C/C/C=C/C/C=C/C/C=C/C/C=C/CCCCCC(=O)OC[C@@H](O)COP(=O)(O)OCC[N+](C)(C)C
- cholesterol (MNXM726122; chebi:16113), C27H46O, charge 0, SMILES CC(C)CCC[C@@H](C)[C@H]1CC[C@H]2[C@@H]3CC=C4C[C@@H](O)CC[C@]4(C)[C@H]3CC[C@]12C
- phosphatidylcholine(1+) (MNXM726687; chebi:49183), C10H19NO8P*2, charge 1, SMILES [*]C(=O)OCC(COP(=O)(O)OCC[N+](C)(C)C)OC([*])=O

The same reaction in each source database:
- BiGG LCAT37e (Lecithin-Cholesterol Acyltransferase, Formation of 1-Docosapentenoylglycerophosphocholine (Delta 7, 10, 13, 16, 19)): Cholesterol ester (from FULLR2) + 1-Docosapentenoylglycerophosphocholine (Delta 7, 10, 13, 16, 19), Sn1-Lpc (22:5)-W3 = Chsterol c + Phosphatidylcholine (homo sapiens)
